Selenocysteinyl-tRNA(Sec) biosynthesis in Listeria monocytogenes serotype 4a (strain HCC23)

Class: Aminoacyl-tRNA biosynthesis

Sub-pathway: L-seryl-tRNA(Sec) from L-serine and tRNA(Sec)
Step 1 of 1: Serine--tRNA ligase, gene serS (LMHCC_2785), UniProt B8DD73, EC 6.1.1.11
  tRNA(Ser) + L-serine + ATP = L-seryl-tRNA(Ser) + AMP + diphosphate + H(+) [RHEA:12292]
  tRNA(Sec) + L-serine + ATP = L-seryl-tRNA(Sec) + AMP + diphosphate + H(+) [RHEA:42580]
  Location: Cytoplasm
  Function: Catalyzes the attachment of serine to tRNA(Ser). Is also able to aminoacylate tRNA(Sec) with serine, to form the misacylated tRNA L-seryl-tRNA(Sec), which will be further converted into selenocysteinyl-tRNA(Sec).
  Evidence for the pathway: by sequence model
